MNXR192023: reaction in the MetaNetX namespace

Reaction: Phosphatidylserine (MNXM1108036) + choline (MNXM90) = phosphatidylcholine(1+) (MNXM726687) + L-serine (MNXM737787)
Mass and charge balanced.
Compounds:
- Phosphatidylserine (MNXM1108036; keggC:C02737), C8H12NO10P*2, charge 0, SMILES [*]C(=O)OCC(COP(=O)(O)OC[C@H](N)C(=O)O)OC([*])=O
- choline (MNXM90; chebi:15354), C5H14NO, charge 1, SMILES C[N+](C)(C)CCO
- phosphatidylcholine(1+) (MNXM726687; chebi:49183), C10H19NO8P*2, charge 1, SMILES [*]C(=O)OCC(COP(=O)(O)OCC[N+](C)(C)C)OC([*])=O
- L-serine (MNXM737787; chebi:33384), C3H7NO3, charge 0, SMILES [NH3+][C@@H](CO)C(=O)[O-]

The same reaction in each source database:
- KEGG R07377: Phosphatidylcholine + L-Serine <=> Phosphatidylserine + Choline
